MNXR169684: reaction in the MetaNetX namespace

Reaction: a cytidine in 18S rRNA (MNXM1090677) + acetyl-CoA (MNXM1104266) + ATP (MNXM3) + H2O (WATER) = an N(4)-acetylcytidine in 18S rRNA (MNXM1090678) + ADP (MNXM40333) + CoA (MNXM727276) + phosphate (MNXM9)
Not balanced or not checked.
Compounds:
- a cytidine in 18S rRNA (MNXM1090677; rheaG:13575)
- acetyl-CoA (MNXM1104266; chebi:57288), C23H34N7O17P3S, charge -4, SMILES CC(=O)SCCNC(=O)CCNC(=O)[C@H](O)C(C)(C)COP(=O)([O-])OP(=O)([O-])OC[C@H]1O[C@@H](N2C=NC3=C2N=CN=C3N)[C@H](O)[C@@H]1OP(=O)([O-])[O-]
- ATP (MNXM3; chebi:30616), C10H12N5O13P3, charge -4, SMILES NC1=NC=NC2=C1N=CN2[C@@H]1O[C@H](COP(=O)([O-])OP(=O)([O-])OP(=O)([O-])[O-])[C@@H](O)[C@H]1O
- H2O (WATER; mnx:WATER), H2O, charge 0, SMILES [H]O[H]
- an N(4)-acetylcytidine in 18S rRNA (MNXM1090678; rheaG:13576)
- ADP (MNXM40333; chebi:456216), C10H12N5O10P2, charge -3, SMILES NC1=NC=NC2=C1N=CN2[C@@H]1O[C@H](COP(=O)([O-])OP(=O)([O-])[O-])[C@@H](O)[C@H]1O
- CoA (MNXM727276; chebi:57287), C21H32N7O16P3S, charge -4, SMILES CC(C)(COP(=O)([O-])OP(=O)([O-])OC[C@H]1O[C@@H](N2C=NC3=C2N=CN=C3N)[C@H](O)[C@@H]1OP(=O)([O-])[O-])[C@@H](O)C(=O)NCCC(=O)NCCS
- phosphate (MNXM9; chebi:43474), HO4P, charge -2, SMILES [H]OP(=O)([O-])[O-]

The same reaction in each source database:
- Rhea 51424: a cytidine in 18S rRNA + acetyl-CoA + ATP + H2O = an N(4)-acetylcytidine in 18S rRNA + ADP + phosphate + CoA + H(+)
